Pathway: dTDP-L-rhamnose biosynthesis
Organism: Escherichia coli (strain K12)

Class: Carbohydrate biosynthesis

Member: Glucose-1-phosphate thymidylyltransferase 1, gene rfbA (b2039), UniProt P37744, EC 2.7.7.24
  dTTP + alpha-D-glucose 1-phosphate + H(+) = dTDP-alpha-D-glucose + diphosphate [RHEA:15225] PMID:11697907
  Cofactors: Mg(2+)
  Function: Catalyzes the formation of dTDP-glucose, from dTTP and glucose 1-phosphate, as well as its pyrophosphorolysis.
  Evidence for the pathway: experimental (PMID:11697907)
Member: dTDP-glucose 4,6-dehydratase 1, gene rfbB (b2041), UniProt P37759, EC 4.2.1.46
  dTDP-alpha-D-glucose = dTDP-4-dehydro-6-deoxy-alpha-D-glucose + H2O [RHEA:17221]
  Cofactors: NAD(+)
  Evidence for the pathway: experimental (PMID:7559340)
Member: dTDP-4-dehydrorhamnose 3,5-epimerase, gene rfbC (b2038), UniProt P37745, EC 5.1.3.13
  dTDP-4-dehydro-6-deoxy-alpha-D-glucose = dTDP-4-dehydro-beta-L-rhamnose [RHEA:16969]
  Evidence for the pathway: by similarity
Member: dTDP-4-dehydrorhamnose reductase, gene rfbD (b2040), UniProt P37760, EC 1.1.1.133
  dTDP-beta-L-rhamnose + NADP(+) = dTDP-4-dehydro-beta-L-rhamnose + NADPH + H(+) [RHEA:21796]
  Cofactors: Mg(2+)
  Evidence for the pathway: curator inference (PMID:7517391)
